iLJ478: Vitamin B6 Metabolism
Organism: Thermotoga maritima MSB8
1 reaction and 2 genes.

1. Pyridoxal-5-phosphate synthase
   Glyceraldehyde 3-phosphate + L-Glutamine + Alpha-D-Ribose 5-phosphate => L-Glutamate + 3 H2O + H+ + Phosphate + Pyridoxal 5'-phosphate  (cytosol)
   Genes: TM0472 and TM0473
   MetaNetX MNXR103011

Genes: TM0472, TM0473